Therapeutic dilemma in the repression of severe acute respiratory syndrome coronavirus‐2 proteome
Therapeutic dilemma in the repression of severe acute respiratory syndrome coronavirus‐2 proteome. Aatika Sadia, et al. Drug Dev Res. 2020 Dec;81(8):942-949. PMC7405494, F2

Infection and cytokine storm pathway of COVID‐19 in host alveolar cell. 3CLPro, 3‐Cysteine‐like protease; ACE‐2, angiotensin converting enzyme‐2; APS, autophagosome; ExoN, exonuclease; H.S.P, host signaling protein; MTase, methyl transferase; NSP, nonstructural protein; PLPro, papain‐like protease; RTC, restriction‐transcription complex
